# Cortisol Drug Metabolism Pathway (SMP0145335)

Organism: Homo sapiens
Category: Metabolite Pathway / Metabolic

## Compounds and other labels in the diagram
Cortisol